Pathway figure: Key mechanisms of bone pathology and remodeling in axSpA
Paper: Beyond inflammation: the molecular basis of bone remodeling in axial spondyloarthritis and psoriatic arthritis. Giuseppe Lopalco, et al. Front Immunol. 2025;16(NA). PMC12350260, F4

Caption: Key mechanisms of bone pathology and remodeling in axSpA. The first step in bone pathology in axial spondyloarthritis is represented by local inflammation. Soluble tumor necrosis factor (s-TNF) enhances osteoclast (OC) differentiation from osteoprogenitor cells (OPc) by inducing receptor activator of nuclear factor kappa-B ligand (RANK-L) expression on osteoblasts (OB). In addition, s-TNF increases the concentrations of both dickkopf-related protein 1 (DKK-1) and sclerostin, two powerful inhibitors of the WNT/β- catenin pathway, thus slowing new bone formation. Interleukin-17A (IL-17A) and interleukin- 6 (IL-6) exert a direct positive effect on osteoclastogenesis. The next pathophysiological step is represented by fat metaplasia filling the gaps created by the ongoing erosive inflammatory process. Finally, in the microenvironment of the sacroiliac and spinal joint’s enthesis, resident gamma-delta T cells (γδ-Tc) independently produce IL-17A, which is capable of driving mesenchymal stem cell (MSC) differentiation into active OB. Moreover, another form of tumor necrosis factor, transmembrane tumor necrosis factor (tm-TNF), has been shown to positively influence osteoblastogenesis. Lastly, increased fluid shear stress (FSS) is detected by osteocytes, which act as mechanoreceptors and respond by stimulating new bone formation via the reduction of RANK-L gene expression and, conversely, the augmentation of osteoprotegerin (OPG) levels
